Organism: Methanopyrus kandleri (strain AV19 / DSM 6324 / JCM 9639 / NBRC 100938)

Member: Probable GTP 3',8-cyclase, gene moaA (MK1540), UniProt Q8TV60, EC 4.1.99.22
  GTP + AH2 + S-adenosyl-L-methionine = (8S)-3',8-cyclo-7,8-dihydroguanosine 5'-triphosphate + 5'-deoxyadenosine + L-methionine + A + H(+) [RHEA:49576]
  Cofactors: [4Fe-4S] cluster
  Evidence for the pathway: by sequence model
Member: Probable cyclic pyranopterin monophosphate synthase, gene moaC (MK0554), UniProt Q8TXV5, EC 4.6.1.17
  (8S)-3',8-cyclo-7,8-dihydroguanosine 5'-triphosphate = cyclic pyranopterin phosphate + diphosphate [RHEA:49580]
  Function: Catalyzes the conversion of (8S)-3',8-cyclo-7,8-dihydroguanosine 5'-triphosphate to cyclic pyranopterin monophosphate (cPMP).
  Evidence for the pathway: by sequence model

Pathway: molybdopterin biosynthesis (cofactor biosynthesis) in Methanopyrus kandleri (strain AV19 / DSM 6324 / JCM 9639 / NBRC 100938).
